Organism: Oryza sativa

Steps in order, forming a cycle whose starting point here is arbitrary:

Step 1: Conversion of F6P to M6P
Reversible conversion of fructose-6-phosphate to mannose-6-phosphate by the enzymatic activity of mannose-6-phosphate isomerase.
Inputs: Fru(6)P
Outputs: Man6P
Location: cytosol
Catalysed by: mannose-6-phosphate isomerase, mannose-6-phosphate isomerase activity (EC 5.3.1.8)
Where:
  Fru(6)P = beta-D-fructofuranose 6-phosphate(2-)
  Man6P = D-mannopyranose 6-phosphate(2-)
  mannose-6-phosphate isomerase = any of mannose-6-phosphate isomerase (Os01g0127900), mannose-6-phosphate isomerase (LOC_Os09g22090), mannose-6-phosphate isomerase (Os11g0600900)
Follows, from another pathway: Conversion of G6P to F6P
Followed by: step 2

Step 2: Conversion of M6P to M1P
Mannose-6-phosphate is converted to alpha-D-mannose 1-phosphate by enzymatic activity of phosphomannomutase.
Inputs: Man6P
Outputs: alpha-D-mannose 1-phosphate
Location: cytosol
Catalysed by: phosphomannomutase (PMM), phosphomannomutase activity (EC 5.4.2.8)
Followed by: step 3
Leads on, in another pathway, to: Conversion of M1P to GDP-mannose

Step 3: Mannose-1-phosphate guanylyltransferase (GDP)
Alpha-D-mannose 1-phosphate is converted into GDP-D-mannose by enzymatic activity of an unknown gene product.
Inputs: alpha-D-mannose 1-phosphate + GDP
Outputs: GDP-Man + Pi
Location: cytosol
Where:
  GDP-Man = GDP-alpha-D-mannose(2-)
Followed by: step 4

Step 4: GDP-D-mannose+H2O->GDP+mannose
Inputs: GDP-Man + H2O
Outputs: GDP + Man
Location: cytosol
Where:
  Man = D-mannopyranose
Followed by: step 5

Step 5: Mannokinase
D-mannose is converted into mannose-6-phosphate by enzymatic activity of mannokinase.
Inputs: Man + ATP
Outputs: Man6P + ADP
Location: cytosol
Catalysed by: Mannokinase, mannokinase activity (EC 2.7.1.7)
Where:
  Mannokinase = any of hexokinase 3 (LOC_OS01G71320) (HXK3), HXK10
Followed by: step 2, step 1
Leads on, in another pathway, to: mannose-6-phosphate->fructose-6-phosphate

Genes (6): HXK10, HXK3, LOC_Os09g22090, Os01g0127900, Os11g0600900, PMM

Pathway: GDP-mannose metabolism
Plant Reactome R-OSA-1119628

Parent pathway: Carbohydrate metabolism

GDP-mannose metabolism
Developed by Gramene.org